Organism: Homo sapiens
Assembly: Heterotetramer

Components:
RBX1 (E3 ubiquitin-protein ligase RBX1, UniProt P62877), 1 copy
CUL4B (Cullin-4B, UniProt Q13620), 1 copy
DDB1 (DNA damage-binding protein 1, UniProt Q16531), 1 copy
DTL (Denticleless protein homolog, UniProt Q9NZJ0), 1 copy

EC: 2.3.2.27
Reactome: R-HSA-5655461
Evidence: biological system reconstruction evidence based on inference from background scientific knowledge used in manual assertion (ECO:0005547)
References: PMID 16861906, PMID 19332548, PMID 34068957

Complex: CRL4-CDT2 E3 ubiquitin ligase complex, CUL4B variant
Complex Portal accession: CPX-2777
Also called: DCX(DTL) complex; CRL4(CDT2) complex; CRL4-DTL E3 ubiquitin ligase complex, CUL4B variant

E3 ubiquitin ligase which catalyzes the transfer of ubiquitin from an E2 enzyme to a substrate bound to a substrate receptor DTL/CDT2. The complex is active in regulating cell cycle control, DNA damage response and translesion DNA synthesis. Responsible for the S phase-dependent proteolysis of CDT1 (Q9H211), an essential replication protein for licensing DNA replication origins. The binding of CDT1 and DTL/CDT2 to the same trimeric PCNA clamp (CPX-538) during DNA synthesis promotes the ubiquitination of CDT1, resulting in its ubiquitin-dependent proteolysis and prevents DNA re-replication and genome instability. Responsible for the degradation of CDKN1A/p21Cip1 (P38936) both during S-phase and following UV damage thus inhibiting p53-dependent G1 arrest that occurs following DNA damage. This again is mediated by PCNA binding.

Properties: The cullin protein (CUL4A/B) acts as an assembly factor that provides a scaffold for assembly of a RING box-domain protein (RBX1), the adaptor protein (DDB1) and a substrate receptor known as a DCAFs (DDB1 and Cullin4-Associated Factor) recruited by DDB1 which in turn recognize specific substrate proteins for ubiquitination. DDB1 uses one of its three beta-propeller domains to anchor to the N-terminal region of CUL4 whilst the other two form an interwoven double-propeller U-shaped fold which provide a binding surface for DCAF proteins.

Gene Ontology: regulation of DNA-dependent DNA replication initiation (GO:0030174); Cul4B-RING E3 ubiquitin ligase complex (GO:0031465); ubiquitin binding (GO:0043130); ubiquitin protein ligase activity (GO:0061630); regulation of cell cycle phase transition (GO:1901987)